Paper: PMC3637510
Pathway figure: Proposed mechanistic pathway for etherification
